Isradipine
Mus musculus, Comparative Toxicogenomics Database, MeSH D017275

Interactions in context:
- Isradipine inhibits the reaction [CACNA1F protein results in increased transport of Barium] (PMID 14744918)
- Isradipine promotes the reaction [Cyclic AMP results in increased expression of STAR protein] (PMID 19822634)

Effects on cell and tissue processes:
- Isradipine results in decreased cardiac muscle cell contraction, in Myocytes, Cardiac, Cells, Cultured (PMID 25479353)
